# opsin 7tm a
Organism: Homo sapiens
Source: HPMR, functional category of intercellular communication
Parent category: receptor

Members (9):
OPN1LW, OPN1MW, OPN1SW, OPN3, OPN4, OPN5, RGR, RHO, RRH